Riboflavin biosynthesis in Paracidovorax citrulli (strain AAC00-1) (Acidovorax citrulli)

Class: Cofactor biosynthesis

Sub-pathway: riboflavin from 2-hydroxy-3-oxobutyl phosphate and 5-amino-6-(D-ribitylamino)uracil
Step 1 of 2: 6,7-dimethyl-8-ribityllumazine synthase, gene ribH (Aave_2231), UniProt A1TPC1, EC 2.5.1.78
  (2S)-2-hydroxy-3-oxobutyl phosphate + 5-amino-6-(D-ribitylamino)uracil = 6,7-dimethyl-8-(1-D-ribityl)lumazine + phosphate + 2 H2O + H(+) [RHEA:26152]
  Function: Catalyzes the formation of 6,7-dimethyl-8-ribityllumazine by condensation of 5-amino-6-(D-ribitylamino)uracil with 3,4-dihydroxy-2-butanone 4-phosphate. This is the penultimate step in the biosynthesis of riboflavin.
  Evidence for the pathway: by sequence model
